Gastric cancer network 2
Homo sapiens pathway, WikiPathways WP2363
Classified as: cancer pathway; disease pathway; stomach cancer; cancer; gastric adenocarcinoma

Network generated by mapping candidate oncogenes and tumor suppressor genes identified by integrated analysis of expression array and aCGH data. Network generated by Ingenuity Pathway Analysis.

Proteins on this pathway have targeted assays available via the CPTAC Assay Portal

Interactions:
- SNURF is linked to UBE2T
- SNURF is linked to TP53
- UBE2T -> FANCI
- FANCI is linked to UBE2C
- UBE2C is linked to UBE2C
- TP53 -> RNF144B
- TP53 -> COL9A1
- TP53 -> MTDH (dashed line)
- TP53 -> UBE2T (dashed line)
- TP53 is linked to COL9A3
- TP53 -> RAD17 (dashed line)
- TP53 -> FANCI (dashed line)
- TP53 is linked to RFC3
- TP53 -> TP53
- TP53 is linked to S100A6
- TP53 -> EGFR
- TP53 -> UBE2C
- TP53 -> RFC4
- TP53 -> ATAD2 (dashed line)
- TP53 -> LBR
- TP53 <-> MYC
- TP53 is linked to CEBPZ
- RNF144B is linked to UBE2T
- COL9A1 is linked to COL9A3
- RAD17 is linked to RFC4
- RFC4 is linked to CHTF8
- RFC4 is linked to MYC
- MYC -> S100A6
- MYC -> UBE2C
- MYC -> Rfc? (dashed line)
- MYC -> RECCL4
- MYC is linked to CEBPZ
- MYC -> CD48
- MYC -> LMNB2 (dashed line)
- S100A6 is linked to S100A6
- S100A6 is linked to CACYBP
- CACYBP is linked to CACYBP
- Rfc? -> RFC3
- Rfc? -> RFC4
- RFC3 is linked to RAD17
- RFC3 is linked to DSCC1
- RFC3 is linked to RFC4
- RFC3 is linked to CHTF8
- DSCC1 is linked to RFC4
- DSCC1 is linked to CHTF8
- RECCL4 is linked to RECCL4
- RECCL4 -> LMNB2
- EGFR -> EGFR
- EGFR is linked to MYC
- EGFR -| TOP2A (dashed line)
- EGFR is linked to CTNNB1
- TOP2A -> MYC (dashed line)
- TOP2A is linked to TOP2A
- CTNNB1 <-> TP53
- CTNNB1 is linked to CACYBP
- CTNNB1 <-> MYC
- CTNNB1 -> CTNNB1
- CTNNB1 is linked to AHCTF1
- CTNNB1 is linked to BRIX1
- BRIX1 is linked to CD48
- ATAD2 -> MYC (dashed line)
- LBR is linked to MYC
- CHTF18 is linked to RFC3
- CHTF18 is linked to DSCC1
- CHTF18 is linked to RFC4
- CHTF18 is linked to CHTF8
- PLAC8 -> TP53 (dashed line)
- OTUD5 is linked to TP53
- OTUD5 is linked to CACYBP
- MIRLET7E -> LBR
- MIRLET7E -> FAM91A1
- MIRLET7E -> AHCTF1
- Basc -> RFC4
- Basc -> Rfc?

Genes and proteins (32): LMNB2, CD48, MTDH, UBE2C, COL9A3, PLAC8, TP53, COL9A1, UBE2T, RNF144B, FANCI, SNURF, RAD17, DSCC1, RFC3, CHTF18, TOP2A, LBR, OTUD5, CACYBP, S100A6, AHCTF1, CTNNB1, MIRLET7E, FAM91A1, ATAD2, CEBPZ, MYC, BRIX1, CHTF8, RFC4, EGFR

References:
- Fan B et al. (2012) Integration of DNA copy number alterations and transcriptional expression analysis in human gastric cancer. PLoS One. PMID 22539939